# MELANOCORTIN
Organism: Homo sapiens
Source: CellChatDB, pathway

Members (7):
- AGRP, MC1R, MC2R, MC3R, MC4R, MC5R, POMC